Ortholog: magnesium transporter
KEGG ortholog K06213
Symbol: mgtE

Functional classification:
- KEGG Orthology (KO) > Brite Hierarchies > Protein families: signaling and cellular processes > Transporters
- Transporters > Other transporters > Pores ion channels

Genes in model organisms:
- Bacillus subtilis subsp. subtilis 168: mgtE
- Mycobacterium tuberculosis H37Rv: mgtE
- Pseudomonas aeruginosa PAO1: mgtE
- Synechocystis sp. PCC 6803: mgtE

Cross-references:
- COG: COG2239
- GO: 0015095
- TC: 1.A.26.1

References:
- Hattori M et al. Mg(2+)-dependent gating of bacterial MgtE channel underlies Mg(2+) homeostasis. EMBO J 28:3602-12 (2009) PMID:19798051
